hsd17b10, hydroxysteroid (17-beta) dehydrogenase 10 (Danio rerio)
============================================================

Lipid-related gene in the LIPID MAPS Proteome Database (LMP011890). Gene ID 450078. UniProt Q5XJS8.

Synonyms: hadh2; im:6899159; wu:fj61f03; zgc:101605
GO function: oxidoreductase activity (IEA)
Domains: Glucose/ribitol dehydrogenase; NAD(P)-binding domain; Short-chain dehydrogenase/reductase SDR; Short-chain dehydrogenase/reductase, conserved site